CDP-ascarylose biosynthesis

Organisms with evidence: Yersinia pseudotuberculosis
Source: MetaCyc
The source copy stores no step order; order and directions below are inferred from shared metabolites.

Reaction steps:
1. CDP-4-dehydro-3,6-dideoxy-α-D-glucose <=> CDP-3,6-dideoxy-D-glycero-4-hexulose (EC 5.1.3.M5; RXN-9188)
   enzyme: CDP-3, 6-dideoxy-D-glycero-D-glycero-4-hexulose-5-epimerase [Yersinia pseudotuberculosis], encoded by ascE (Q57502)
2. CDP-3,6-dideoxy-D-glycero-4-hexulose + NAD(P)H + H+ => CDP-ascarylose + NAD(P)+ (EC 1.1.1.M47; RXN-9161)
   enzyme: CDP-3, 6-dideoxy-D-glycero-L-glycero-4-hexulose-4-reductase [Yersinia pseudotuberculosis], encoded by ascF (Q57103)

Genes (2): ascE, ascF

Identifier: PWY-5830
Pathway class: CDP-sugar Biosynthesis
Part of: superpathway of CDP-glucose-derived O-antigen building blocks biosynthesis
Expected taxonomic range: Enterobacterales
References: PMID 12007641, 8071227

Summary:
General Background

A limited number of species of Gram-negative bacteria, all in the family Enterobacteriaceae, utilize unusual sugars, derivatives of 3,6-dideoxyhexose, as an O-antigen of their lipopolysaccharides. These sugars are the dominant antigenic determinants in the membranes of these organisms.

Out of the eight possible stereoisomers of 3,6-dideoxyhexoses, only five have been identified in nature. These are D-abequose, L-ascarylose, β-L-colitose, D-paratose and D-tyvelose. All five 3,6-dideoxyhexoses have been found in different serovars of Yersinia pseudotuberculosis, while other genera possess only some of them. For example, Salmonella enterica enterica serovar Typhimurium group B contains D-abequose, Salmonella enterica enterica serovar Paratyphi A str. ATCC 9150 contains D-paratose and Salmonella enterica enterica serovar Typhi contains D-tyvelose [PMID 8071227].

These sugars are synthesized via a complex series of enzymatic reactions starting, in most cases, from CDP-α-D-glucose, derived from α-D-glucopyranose 1-phosphate. In a reaction catalyzed by the NAD+-dependent CDP-D-glucose-4,6-dehydratase, CDP-α-D-glucose is converted to CDP-4-dehydro-6-deoxy-D-glucose, which is then converted to the intermediate CDP-4-dehydro-3,6-dideoxy-D-glucose in two consecutive enzymatic reactions, mediated by two components of the CDP-4-dehydro-6-deoxyglucose reductase enzyme complex. The first component is CDP-6-deoxy-L-threo-D-glycero-4-hexulose-3-dehydrase (E1), a pyridoxamine 5'-phosphate (PMP)-linked iron-sulfur-containing catalyst, while the second component is CDP-6-deoxy-L-threo-D-glycero-4-hexulose-3-dehydrase reductase (E3), a [2Fe-2S]-containing flavoprotein.

The product of this complex, CDP-4-dehydro-3,6-dideoxy-D-glucose, is the parent to all five 3,6-dideoxyhexoses.

About This Pathway

CDP-ascarylose, found in Yersinia pseudotuberculosis, is produced by the successive action of two enzymes: CDP-3, 6-dideoxy-D-glycero-D-glycero-4-hexulose-5-epimerase inverts the configuration of its substrate, CDP-4-dehydro-3,6-dideoxy-D-glucose, at carbon C-5, while CDP-3, 6-dideoxy-D-glycero-L-glycero-4-hexulose-4-reductase catalyzes a stereospecific reduction at carbon C-4, yielding CDP-ascarylose [Thorson93].
